De novo pyrimidine biosynthetic pathway in Plasmodium
Plasmodium dihydroorotate dehydrogenase: a promising target for novel anti-malarial chemotherapy. Margaret A. Phillips, et al. Infect Disord Drug Targets. ;10(3):226-239. PMC2883174, Fig. 1

De novo pyrimidine biosynthetic pathway in Plasmodium. The pathway involves six enzymes: a bifunctional glutamine amidotransferase (GAT) and carbamoyl-phosphate synthetase (CPS), aspartate carbamoyltransferase (ACT), dihydroorotase (DHOtase), dihydroorotate dehydrogenase (DHODH), orotate phosphoribosyltransferase (OPRT) and orotidine-5’-monophosphate decarboxylase (OMPDC). L-Gln, L-glutamine; CP, carbamoyl phosphate; Asp, L-aspartic acid; CA, carbamoyl aspartate; DHO, dihydroorotate; OA, orotic acid; OMP, orotidylate; UMP, uridylate. Enzyme names are displayed in blue. The rescue pathway used to bypass mitochondrial PfDHODH in transgenic parasites harboring yeast DHODH is displayed in grey.
